MNXR164903: phospholipase A2

Reaction: N-acyl-sn-glycero-3-phosphoethanolamine (MNXM147190) + a fatty acid (MNXM739618) = an N-acyl-2-lysophosphatidylethanolamine (MNXM743946) + H2O (WATER)
Not balanced or not checked.
Compounds:
- N-acyl-sn-glycero-3-phosphoethanolamine (MNXM147190; chebi:85225), C6H12NO7P*, charge -1, SMILES [*]C(=O)NCCOP(=O)([O-])OC[C@H](O)CO
- a fatty acid (MNXM739618; metacycM:Fatty-Acids), CO2*, charge -1, SMILES [*]C(=O)[O-]
- an N-acyl-2-lysophosphatidylethanolamine (MNXM743946; metacycM:N-Acyl-2-lyso-PE), C7H11NO8P*2, charge -1, SMILES [*]C(=O)NCCOP(=O)([O-])OC[C@H](O)COC([*])=O
- H2O (WATER; mnx:WATER), H2O, charge 0, SMILES [H]O[H]
EC numbers: 3.1.1.4 (phospholipase A2)

The same reaction in each source database:
- MetaCyc RXN-20554: an N-acyl-2-lysophosphatidylethanolamine + H2O => an sn-glycero-3-phospho-N-(acyl)ethanolamine + a fatty acid + H+
